Pathway: alpha-ribazole biosynthesis
Organism: Vibrio vulnificus (strain CMCP6)

Class: Nucleoside biosynthesis

Sub-pathway: alpha-ribazole from 5,6-dimethylbenzimidazole
Step 1 of 2: Nicotinate-nucleotide--dimethylbenzimidazole phosphoribosyltransferase, gene cobT (VV1_2788), UniProt Q8D921, EC 2.4.2.21
  5,6-dimethylbenzimidazole + nicotinate beta-D-ribonucleotide = alpha-ribazole 5'-phosphate + nicotinate + H(+) [RHEA:11196]
  Function: Catalyzes the synthesis of alpha-ribazole-5'-phosphate from nicotinate mononucleotide (NAMN) and 5,6-dimethylbenzimidazole (DMB).
  Evidence for the pathway: by sequence model
